Candidate Homo sapiens genes, from OCR of the figure and alias matching: TGFB1, TGFB2, TGFB3

Caption: Transforming growth factor-beta (TGF-β) inhibits gamma-glutamylcysteine synthetase. Owing to this inhibition, glutathione (GSH) synthesis pathway is blocked and GSH level is decreased. Without anti-oxidant defence, lung cells are exposed to more injury []
Paper: Role of pirfenidone in TGF-β pathways and other inflammatory pathways in acute respiratory syndrome coronavirus 2 (SARS-Cov-2) infection: a theoretical perspective. Seyed Hootan Hamidi, et al. Pharmacol Rep. 2021 Apr 21 :1-16. PMC8057922, F2
Pathway figure: Transforming growth factor-beta (TGFB) inhibits gamma-glutamylcysteine synthetase
